mycinamicin biosynthesis

Source: MetaCyc pathway diagram

Processes:
1. H+ + 3 malonyl-CoA + 5 (S)-methylmalonyl-CoA + 7 NADPH => protomycinolide IV + 8 CO2 + 7 NADP+ + 8 coenzyme A + 4 H2O
   catalysed by: protomycinolide IV synthase complex (protomycinolide IV synthase 3, protomycinolide IV synthase 2, protomycinolide IV synthase 5, protomycinolide IV synthase 4, protomycinolide IV synthase 1)
2. protomycinolide IV + dTDP-D-desosamine => dTDP + mycinamicin VIII + H+
   catalysed by: MycB
3. NADPH + O2 + H+ + mycinamicin VIII => H2O + NADP+ + mycinamicin VII
   catalysed by: mycinamicin VIII monooxygenase complex (MycCII ferredoxin subunit, mycinamicin VIII monooxygenase subunit)
4. dTDP-6-deoxy-α-D-allose + mycinamicin VII => mycinamicin VI + H+ + dTDP
   catalysed by: MycD
5. SAM + mycinamicin VI => H+ + SAH + mycinamicin III
   catalysed by: MycE
6. SAM + mycinamicin III => SAH + mycinamicin IV + H+
   catalysed by: MycF (needs or is activated by Mg2+)
7. NADPH + O2 + H+ + mycinamicin IV => mycinamicin V + NADP+ + H2O
   catalysed by: MycG
8. NADPH + mycinamicin V + H+ + O2 => NADP+ + mycinamicin II + H2O
   catalysed by: MycG
9. NADPH + mycinamicin IV + O2 + H+ => H2O + mycinamicin I + NADP+
   catalysed by: MycG

Identifier: PWY-7412
